Possible Homo sapiens genes, matched automatically to the figure's text: LAP, PLG, RHOA, MTOR, TBR1
Possible Mus musculus genes, matched automatically to the figure's text: Plg, Av1, Rhoa, Mtor, Tbr1, Smad2, Smad3, Smad4

Caption: The critical role of the TGF-β pathway and drugs targeting the TGF-β pathway in IPF. (A) Latent TGF-β (TGF-β trapped in LAP) binds to ECM through LTBP. (B) TGF-β is detached from LAP and activated only in the presence of specific stimuli. (C) Activated TGF-β activates the downstream Smad-dependent pathway (canonical pathway) and Smad-independent pathway (non-canonical pathway) by combining with TBR. (D) The TGF-β pathway ultimately causes phenotypic reprogramming of AECs, fibroblasts and immune cells and influences fibroblast-to-myofibroblast differentiation, ECM synthesis, angiogenesis, Th2 polarization, and apoptosis.
Paper: Targeting Growth Factor and Cytokine Pathways to Treat Idiopathic Pulmonary Fibrosis. Hongbo Ma, et al. Front Pharmacol. 2022;13:918771. PMC9204157, F2
Pathway figure: Targeting Growth Factor and Cytokine Pathways to Treat Idiopathic Pulmonary Fibrosis
